Regulon: qseB regulon
Species: Escherichia coli K-12 MG1655
Database: CoryneRegNet 7
Regulator gene: b3025, DNA-binding transcriptional activator QseB

Activated targets (4):
Operon starting at b3025
  - qseB (b3025), DNA-binding transcriptional activator QseB: site CAATTACGGATTT and AAAATAAAATTTA, experimental (RegulonDB)
  - qseC (b3026), sensor histidine kinase QseC: experimental (RegulonDB)
Operon starting at b1892
  - flhD (b1892), DNA-binding transcriptional dual regulator FlhD: experimental (RegulonDB)
  - flhC (b1891), DNA-binding transcriptional dual regulator FlhC: experimental (RegulonDB)

Targets with both effects (1):
- feaR (b1384), DNA-binding transcriptional activator FeaR: site TAAGCGGTTATTG, experimental (RegulonDB); site TGTATTTTTATTG, experimental (RegulonDB)
